MNXR203119: reaction in the MetaNetX namespace

Reaction: H(+) (MNXM1) + triphosphate (MNXM332) + 2'-deoxycytidine (MNXM704) = dCTP (MNXM360) + H2O (WATER)
Mass and charge balanced.
Compounds:
- H(+) (MNXM1; mnx:PROTON), H, charge 1, SMILES [H+]
- triphosphate (MNXM332; chebi:18036), O10P3, charge -5, SMILES O=P([O-])([O-])OP(=O)([O-])OP(=O)([O-])[O-]
- 2'-deoxycytidine (MNXM704; chebi:15698), C9H13N3O4, charge 0, SMILES NC1=NC(=O)N([C@H]2C[C@H](O)[C@@H](CO)O2)C=C1
- dCTP (MNXM360; chebi:61481), C9H12N3O13P3, charge -4, SMILES NC1=NC(=O)N([C@H]2C[C@H](O)[C@@H](COP(=O)([O-])OP(=O)([O-])OP(=O)([O-])[O-])O2)C=C1
- H2O (WATER; mnx:WATER), H2O, charge 0, SMILES [H]O[H]

The same reaction in each source database:
- Rhea 80083: dCTP + H2O = 2'-deoxycytidine + triphosphate + H(+)
